EC 2.3.1.97: glycylpeptide N-tetradecanoyltransferase (BRENDA) (part 4 of 8)
Inhibitors (-) in Candida albicans: 2-[(cyclohexylcarbonyl)amino]-N-(3-[[(naphthalen-2-ylmethyl)amino]methyl]benzyl)-1,3-benzothiazole-6-carboxamide (IC50: 0.0019 mM) [Yamazaki 2005]; 2-[(cyclohexylcarbonyl)amino]-N-(4-[[(naphthalen-2-ylmethyl)amino]methyl]benzyl)-1,3-benzothiazole-6-carboxamide (IC50: above 0.1 mM) [Yamazaki 2005]; 2-[(cyclohexylcarbonyl)amino]-N-[2-[(naphthalen-2-ylmethyl)amino]ethyl]-1,3-benzothiazole-5-carboxamide (IC50: 0.0068 mM) [Yamazaki 2005]; 2-[(cyclohexylcarbonyl)amino]-N-[2-[(naphthalen-2-ylmethyl)amino]ethyl]-1,3-benzothiazole-7-carboxamide (IC50: 0.001 mM) [Yamazaki 2005]; 2-[(cyclohexylcarbonyl)amino]-N-[2-[(naphthalen-2-ylmethyl)amino]ethyl]-1,3-benzoxazole-5-carboxamide (IC50: 0.0011 mM) [Yamazaki 2005]; 2-[(cyclohexylcarbonyl)amino]-N-[2-[(naphthalen-2-ylmethyl)amino]ethyl]-1,3-benzoxazole-6-carboxamide (IC50: 0.00029 mM) [Yamazaki 2005]; 2-[(cyclohexylcarbonyl)amino]-N-[3-[(naphthalen-2-ylmethyl)amino]propyl]-1,3-benzothiazole-6-carboxamide (IC50: 0.00011 mM) [Yamazaki 2005]; 2-[(cyclohexylcarbonyl)amino]-N-[4-[(naphthalen-2-ylmethyl)amino]butyl]-1,3-benzothiazole-6-carboxamide (IC50: 0.000074 mM) [Yamazaki 2005]; 2-[(cyclohexylcarbonyl)amino]-N-[5-[(naphthalen-2-ylmethyl)amino]pentyl]-1,3-benzothiazole-6-carboxamide (IC50: 0.0003 mM) [Yamazaki 2005]; 2-[(cyclohexylmethyl)amino]-N-[2-[(naphthalen-2-ylmethyl)amino]ethyl]-1,3-benzothiazole-6-carboxamide (IC50: above 0.001 mM) [Yamazaki 2005]; 2-[(cyclopentylcarbonyl)amino]-N-[2-[(naphthalen-2-ylmethyl)amino]ethyl]-1,3-benzothiazole-6-carboxamide (IC50: 0.000023 mM) [Yamazaki 2005]; 2-[[(2,5-dimethoxyphenyl)carbonyl]amino]-N-[2-[(naphthalen-2-ylmethyl)amino]ethyl]-1,3-benzothiazole-6-carboxamide (IC50: 0.00031 mM) [Yamazaki 2005]; 2-[[(2-chloropyridin-3-yl)carbonyl]amino]-N-[2-[(naphthalen-2-ylmethyl)amino]ethyl]-1,3-benzothiazole-6-carboxamide (IC50: above 0.01 mM) [Yamazaki 2005]; 2-[[(3,4-dichlorophenyl)carbonyl]amino]-N-[2-[(naphthalen-2-ylmethyl)amino]ethyl]-1,3-benzothiazole-6-carboxamide (IC50: above 0.01 mM) [Yamazaki 2005]; 2-[[(4-chlorophenyl)carbonyl]amino]-N-[2-[(naphthalen-2-ylmethyl)amino]ethyl]-1,3-benzothiazole-6-carboxamide (IC50: above 0.01 mM) [Yamazaki 2005]; N-(6-[[N-(biphenyl-4-ylmethyl)-b-alanyl]amino]-1,3-benzothiazol-2-yl)cyclopentanecarboxamide (IC50: 0.00016 mM) [Yamazaki 2005]; N-(6-[[N-(naphthalen-2-ylmethyl)-b-alanyl]amino]-1,3-benzothiazol-2-yl)cyclohexanecarboxamide (IC50: 0.00018 mM) [Yamazaki 2005]; N-(6-[[N-(naphthalen-2-ylmethyl)glycyl]amino]-1,3-benzothiazol-2-yl)cyclohexanecarboxamide (IC50: 0.0023 mM) [Yamazaki 2005]
Inhibitors (-) in Candida albicans: N-[2-[(2-methylpropanoyl)amino]-1,3-benzothiazol-6-yl]-3-[(naphthalen-2-ylmethyl)amino]cyclohexanecarboxamide (IC50: 0.0000033 mM) [Yamazaki 2005]; N-[2-[(cyclobutylcarbonyl)amino]-1,3-benzothiazol-6-yl]-3-[(naphthalen-2-ylmethyl)amino]cyclohexanecarboxamide (IC50: 0.0000023 mM) [Yamazaki 2005]; N-[2-[(cyclohexylcarbonyl)amino]-1,3-benzothiazol-6-yl]-3-[(naphthalen-2-ylmethyl)amino]cyclohexanecarboxamide (IC50: 0.0000081 mM) [Yamazaki 2005]; N-[2-[(cyclopentylcarbonyl)amino]-1,3-benzothiazol-6-yl]-3-[(naphthalen-2-ylmethyl)amino]cyclohexanecarboxamide (IC50: 0.0000012 mM) [Yamazaki 2005]; N-[2-[(cyclopentylcarbonyl)amino]-1,3-benzothiazol-6-yl]-3-[[(4-phenylcyclohexa-1,5-dien-1-yl)methyl]amino]cyclohexanecarboxamide (IC50: 0.00013 mM) [Yamazaki 2005]; N-[2-[(cyclopropylcarbonyl)amino]-1,3-benzothiazol-6-yl]-3-[(naphthalen-2-ylmethyl)amino]cyclohexanecarboxamide (IC50: 0.0000024 mM) [Yamazaki 2005]; N-[2-[(naphthalen-2-ylmethyl)amino]ethyl]-1,3-benzothiazole-6-carboxamide (IC50: above 0.01 mM) [Yamazaki 2005]; N-[2-[(naphthalen-2-ylmethyl)amino]ethyl]-2-(propanoylamino)-1,3-benzothiazole-6-carboxamide (IC50: 0.00013 mM) [Yamazaki 2005]; N-[2-[(naphthalen-2-ylmethyl)amino]ethyl]-2-([[4-(trifluoromethyl)phenyl]carbonyl]amino)-1,3-benzothiazole-6-carboxamide (IC50: above 0.01 mM) [Yamazaki 2005]; N-[2-[(naphthalen-2-ylmethyl)amino]ethyl]-2-[(phenylcarbonyl)amino]-1,3-benzothiazole-6-carboxamide (IC50: 0.00016 mM) [Yamazaki 2005]; N-[2-[(naphthalen-2-ylmethyl)amino]ethyl]-2-[(pyrazin-2-ylcarbonyl)amino]-1,3-benzothiazole-6-carboxamide (IC50: 0.00073 mM) [Yamazaki 2005]; N-[2-[(naphthalen-2-ylmethyl)amino]ethyl]-2-[(pyridin-2-ylcarbonyl)amino]-1,3-benzothiazole-6-carboxamide (IC50: above 0.01 mM) [Yamazaki 2005]; N-[2-[(naphthalen-2-ylmethyl)amino]ethyl]-2-[(pyridin-2-ylmethyl)amino]-1,3-benzothiazole-6-carboxamide (IC50: above 0.01 mM) [Yamazaki 2005]; N-[6-([3-[(naphthalen-2-ylmethyl)amino]azetidin-1-yl]carbonyl)-1,3-benzothiazol-2-yl]cyclohexanecarboxamide (IC50: 0.000065 mM) [Yamazaki 2005]; N-[6-([3-[(naphthalen-2-ylmethyl)amino]piperidin-1-yl]carbonyl)-1,3-benzothiazol-2-yl]cyclohexanecarboxamide (IC50: 0.00021 mM) [Yamazaki 2005]; N-[6-([3-[(naphthalen-2-ylmethyl)amino]pyrrolidin-1-yl]carbonyl)-1,3-benzothiazol-2-yl]cyclohexanecarboxamide (IC50: 0.00019 mM) [Yamazaki 2005]; N-[6-([4-[(naphthalen-2-ylmethyl)amino]butanoyl]amino)-1,3-benzothiazol-2-yl]cyclopentanecarboxamide (IC50: 0.000015 mM) [Yamazaki 2005]; N-[6-([4-[(naphthalen-2-ylmethyl)amino]piperidin-1-yl]carbonyl)-1,3-benzothiazol-2-yl]cyclohexanecarboxamide (IC50: 0.0005 mM) [Yamazaki 2005]
Inhibitors (-) in Candida albicans: N-[6-[(4-[[(naphthalen-2-ylmethyl)amino]methyl]piperidin-1-yl)carbonyl]-1,3-benzothiazol-2-yl]cyclohexanecarboxamide (IC50: 0.000026 mM) [Yamazaki 2005]; tert-butyl [6-([2-[(naphthalen-2-ylmethyl)amino]ethyl]carbamoyl)-1,3-benzothiazol-2-yl]carbamate (IC50: above 0.01 mM) [Yamazaki 2005]; trans-N-[2-[(cyclopentylcarbonyl)amino]-1,3-benzothiazol-6-yl]-4-[(naphthalen-2-ylmethyl)amino]cyclohexanecarboxamide (IC50: 0.000034 mM) [Yamazaki 2005]; (1R,3S)-N-[2-[(cyclopentylcarbonyl)amino]-1,3-benzothiazol-6-yl]-3-[(naphthalen-2-ylmethyl)amino]cyclohexanecarboxamide [Bowyer 2008]; (4S,5aS,12aS)-2-carbamoyl-4-(dimethylamino)-3,10,12,12a-tetrahydroxy-6-methylidene-1,11-dioxo-1,4,4a,5,5a,6,11,12a-octahydrotetracen-5-yl acetate [Bowyer 2008]; 1-hydroxy-2-[(1-methylethyl)amino]ethyl 2,6-dihydroxybenzoate [Bowyer 2008]; 2-(diethylamino)ethyl 2-[(cyclohexylcarbonyl)amino]-1,3-benzothiazole-6-carboxylate [Bowyer 2008]; 2-([[4-(aminomethyl)cyclohexyl]carbonyl]amino)-N,N-dimethyl-1,3-benzothiazole-6-carboxamide [Bowyer 2008]; 2-[([(1R,3S)-3-[(1-benzofuran-6-ylmethyl)amino]cyclohexyl]carbonyl)amino]-N,N-dimethyl-1,3-benzothiazole-6-carboxamide [Bowyer 2008]; 2-[([(1R,3S)-3-[(1H-indol-6-ylmethyl)amino]cyclohexyl]acetyl)amino]-N,N-dimethyl-1,3-benzothiazole-6-carboxamide [Bowyer 2008]; 3,3'-[(3-carboxy-4-oxocyclohexa-2,5-dien-1-ylidene)methanediyl]bis(6-hydroxybenzoic acid) [Bowyer 2008]; 3-([3-methyl-2-[(2,3,4-trifluorophenoxy)methyl]-1-benzofuran-4-yl]oxy)-N-(pyridin-3-ylmethyl)propan-1-amine [Bowyer 2008]; 4-(4,5-dihydroxy-9-methyl-3-oxo-1,3,3a,4,9,9a-hexahydronaphtho[2,3-c]furan-1-yl)-2,5,6-trihydroxycyclohexa-2,4-diene-1-carboxamide [Bowyer 2008]; cis-4-[(naphthalen-2-ylmethyl)amino]-N-(6-pyridin-2-yl-1,3-benzothiazol-2-yl)cyclohexanecarboxamide [Bowyer 2008]; cis-N-(6-fluoro-1,3-benzothiazol-2-yl)-4-[(naphthalen-2-ylmethyl)amino]cyclohexanecarboxamide [Bowyer 2008]; cis-N-1,3-benzothiazol-2-yl-4-[(naphthalen-2-ylmethyl)amino]cyclohexanecarboxamide [Bowyer 2008]; ethyl 3-methyl-4-[3-[(pyridin-3-ylmethyl)amino]propoxy]-1-benzofuran-2-carboxylate [Bowyer 2008]; inhibitor design and development, overview [Bowyer 2008]; N-([4-[5-(2-methyl-1H-imidazol-1-yl)pentyl]phenyl]acetyl)-L-seryl-N-(2-cyclohexylethyl)-L-lysinamide [Bowyer 2008]; N-[(1R)-1-[3-(3-aminopropyl)-4-(2-cyclohexylethoxy)benzyl]-2-hydroxyethyl]-2-[4-[4-(2-methyl-1H-imidazol-1-yl)butyl]phenyl]acetamide [Bowyer 2008]; S-(2-oxo)pentadecyl-CoA [Bowyer 2008]; SC-58272 (NMT inhibitor) [Bowyer 2008]
Inhibitors (-) in Candida albicans: 2-([2-[(2,3-difluorophenoxy)methyl]-3-methyl-1-benzofuran-4-yl]oxy)-N-(pyridin-3-ylmethyl)ethanamine [Deokar 2009]; 2-([2-[(2,4-difluorophenoxy)methyl]-3-methyl-1-benzofuran-4-yl]oxy)-N-(pyridin-3-ylmethyl)ethanamine [Deokar 2009]; 2-([2-[(2-fluorophenoxy)methyl]-3-methyl-1-benzofuran-4-yl]oxy)-N-(pyridin-3-ylmethyl)ethanamine [Deokar 2009]; 2-([2-[(3-fluorophenoxy)methyl]-3-methyl-1-benzofuran-4-yl]oxy)-N-(pyridin-3-ylmethyl)ethanamine [Deokar 2009]; 2-([2-[(4-chlorophenoxy)methyl]-3-methyl-1-benzofuran-4-yl]oxy)-N-(pyridin-3-ylmethyl)ethanamine [Deokar 2009]; 2-([2-[(4-fluorophenoxy)methyl]-3-methyl-1-benzofuran-4-yl]oxy)-N-(pyridin-3-ylmethyl)ethanamine [Deokar 2009]; 2-([3-methyl-2-[(2,3,4-trifluorophenoxy)methyl]-1-benzofuran-4-yl]oxy)-N-(pyridin-3-ylmethyl)ethanamine [Deokar 2009]; 2-([3-methyl-2-[(phenylsulfanyl)methyl]-1-benzofuran-4-yl]oxy)-N-(pyridin-3-ylmethyl)ethanamine [Deokar 2009]; 2-[(3-methyl-4-[2-[(pyridin-3-ylmethyl)amino]ethoxy]-1-benzofuran-2-yl)methoxy]benzonitrile [Deokar 2009]; 2-[[3-methyl-2-(2-phenylethyl)-1-benzofuran-4-yl]oxy]-N-(pyridin-3-ylmethyl)ethanamine [Deokar 2009]; 2-[[3-methyl-2-(phenoxymethyl)-1-benzofuran-4-yl]oxy]-N-(pyridin-3-ylmethyl)ethanamine [Deokar 2009]; 4-[(3-methyl-4-[2-[(pyridin-3-ylmethyl)amino]ethoxy]-1-benzofuran-2-yl)methoxy]benzonitrile [Deokar 2009]; ethyl 3-(1-methylethyl)-4-[2-[(pyridin-3-ylmethyl)amino]ethoxy]-1-benzofuran-2-carboxylate [Deokar 2009]; ethyl 3-cyclopropyl-4-[2-[(pyridin-3-ylmethyl)amino]ethoxy]-1-benzofuran-2-carboxylate [Deokar 2009]; ethyl 3-ethyl-4-[2-[(pyridin-3-ylmethyl)amino]ethoxy]-1-benzofuran-2-carboxylate [Deokar 2009]; ethyl 3-methyl-4-(3-piperidin-1-ylpropoxy)-1-benzofuran-2-carboxylate [Deokar 2009]; ethyl 3-methyl-4-[2-[(pyridin-3-ylmethyl)amino]ethoxy]-1-benzofuran-2-carboxylate [Deokar 2009]; ethyl 4-[2-(benzylamino)ethoxy]-3-methyl-1-benzofuran-2-carboxylate [Deokar 2009]; ethyl 4-[2-(tert-butylamino)ethoxy]-3-methyl-1-benzofuran-2-carboxylate [Deokar 2009]; ethyl 4-[2-hydroxy-3-[(2-methylpropyl)amino]propoxy]-3-methyl-1-benzofuran-2-carboxylate [Deokar 2009]; ethyl 4-[2-[(pyridin-3-ylmethyl)amino]ethoxy]-1-benzofuran-2-carboxylate [Deokar 2009]; ethyl 4-[3-(tert-butylamino)propoxy]-3-methyl-1-benzofuran-2-carboxylate [Deokar 2009]; ethyl 4-[3-[(2,2-dimethylpropyl)amino]-2-hydroxypropoxy]-3-methyl-1-benzofuran-2-carboxylate [Deokar 2009]; ethyl 4-[4-(tert-butylamino)butoxy]-3-methyl-1-benzofuran-2-carboxylate [Deokar 2009]; ethyl 4-[[5-(tert-butylamino)pentyl]oxy]-3-methyl-1-benzofuran-2-carboxylate [Deokar 2009]
Inhibitors (-) in Candida albicans: inhibitor design and three-dimensional quantitative structure-activity relationship analysis, modelling, detailed overview [Deokar 2009]; N-[(3-methyl-4-[2-[(pyridin-3-ylmethyl)amino]ethoxy]-1-benzofuran-2-yl)oxy]aniline [Deokar 2009]; 3-([3-methyl-2-[(2,3,4-trifluorophenoxy)methyl]-1-benzofuran-4-yl]oxy)-N-[(pyridin-3-yl)methyl]propan-1-amine (compound displays hydrogen bonds between the benzofuran oxygen and the His227 residues as well as between the nitrogen from 2-piridinyl ring at C4 side chain and the Tyr119. The 2-pyridinyl ring interacts with Phe117 as well as the trifluorobenzene, at C2 side chain, interacts both with Phe115 and Phe240) [Junqueira 2019]; N-[(pyridin-3-yl)methyl]-3-([2-[(2,3,4-trifluorophenoxy)methyl]-1,3-benzothiazol-7-yl]oxy)propan-1-amine (compound forms hydrogen bonds between the nitrogen from C4 side chain and the Leu421 as well as between the benzothiazole nitrogen and His227) [Junqueira 2019]
IC50 in Candida albicans: 0.00000049 mM for (1R,3S)-N-{2-[(cyclopeanthylcarbonyl)amino]-benzothiazol-6-yl}-3-[(2-naphthylmethyl) amino] cyclohexanecarboxamide (competitive with the substrate peptide and non-competitive with myristoyl-CoA. IC50: 0.49 nM) [Ebara 2005]; 0.00000049 mM for (1R,3S)-N-[2-[(cyclopentylcarbonyl)amino]-1,3-benzothiazol-6-yl]-3-[(naphthalen-2-ylmethyl)amino]cyclohexanecarboxamide (IC50: 0.00000049 mM) [Yamazaki 2005]; 0.0000012 mM for N-[2-[(cyclopentylcarbonyl)amino]-1,3-benzothiazol-6-yl]-3-[(naphthalen-2-ylmethyl)amino]cyclohexanecarboxamide (IC50: 0.0000012 mM) [Yamazaki 2005]; 0.0000023 mM for N-[2-[(cyclobutylcarbonyl)amino]-1,3-benzothiazol-6-yl]-3-[(naphthalen-2-ylmethyl)amino]cyclohexanecarboxamide (IC50: 0.0000023 mM) [Yamazaki 2005]; 0.0000024 mM for N-[2-[(cyclopropylcarbonyl)amino]-1,3-benzothiazol-6-yl]-3-[(naphthalen-2-ylmethyl)amino]cyclohexanecarboxamide (IC50: 0.0000024 mM) [Yamazaki 2005]; 0.0000033 mM for N-[2-[(2-methylpropanoyl)amino]-1,3-benzothiazol-6-yl]-3-[(naphthalen-2-ylmethyl)amino]cyclohexanecarboxamide (IC50: 0.0000033 mM) [Yamazaki 2005]; 0.0000081 mM for N-[2-[(cyclohexylcarbonyl)amino]-1,3-benzothiazol-6-yl]-3-[(naphthalen-2-ylmethyl)amino]cyclohexanecarboxamide (IC50: 0.0000081 mM) [Yamazaki 2005]; 0.00001 mM for (1S,3R)-N-[2-[(cyclopentylcarbonyl)amino]-1,3-benzothiazol-6-yl]-3-[(naphthalen-2-ylmethyl)amino]cyclohexanecarboxamide (IC50: above 0.00001 mM) [Yamazaki 2005]; 0.000011 mM for (1S,3R)-N-[2-[(cyclopentylcarbonyl)amino]-1,3-benzothiazol-6-yl]-3-[(naphthalen-2-ylmethyl)amino]cyclopentanecarboxamide (IC50: 0.000011mM) [Yamazaki 2005]; 0.000015 mM for N-[6-([4-[(naphthalen-2-ylmethyl)amino]butanoyl]amino)-1,3-benzothiazol-2-yl]cyclopentanecarboxamide (IC50: 0.000015 mM) [Yamazaki 2005]; 0.000015 mM for (1R,3S)-N-[2-[(cyclopentylcarbonyl)amino]-1,3-benzothiazol-6-yl]-3-[(naphthalen-2-ylmethyl)amino]cyclopentanecarboxamide (IC50: 0.000015 mM) [Yamazaki 2005]; 0.000023 mM for 2-[(cyclopentylcarbonyl)amino]-N-[2-[(naphthalen-2-ylmethyl)amino]ethyl]-1,3-benzothiazole-6-carboxamide (IC50: 0.000023 mM) [Yamazaki 2005]; 0.000026 mM for N-[6-[(4-[[(naphthalen-2-ylmethyl)amino]methyl]piperidin-1-yl)carbonyl]-1,3-benzothiazol-2-yl]cyclohexanecarboxamide (IC50: 0.000026 mM) [Yamazaki 2005]; 0.000028 mM for 2-[(cyclobutylcarbonyl)amino]-N-[2-[(naphthalen-2-ylmethyl)amino]ethyl]-1,3-benzothiazole-6-carboxamide (IC50: 0.000028 mM) [Yamazaki 2005]; 0.000034 mM for trans-N-[2-[(cyclopentylcarbonyl)amino]-1,3-benzothiazol-6-yl]-4-[(naphthalen-2-ylmethyl)amino]cyclohexanecarboxamide (IC50: 0.000034 mM) [Yamazaki 2005]
IC50 in Candida albicans: 0.0000344 mM for 2-[(cyclohexanecarbonyl)amino]-N-[(2-naphthylmethyl)amino]ethyl-benzothiazole-6-carboxamide (IC50: 0.0000344 mM) [Yamazaki 2005]; 0.000046 mM for 2-[(2-methylpropanoyl)amino]-N-[2-[(naphthalen-2-ylmethyl)amino]ethyl]-1,3-benzothiazole-6-carboxamide (IC50: 0.000046 mM) [Yamazaki 2005]; 0.000065 mM for N-[6-([3-[(naphthalen-2-ylmethyl)amino]azetidin-1-yl]carbonyl)-1,3-benzothiazol-2-yl]cyclohexanecarboxamide (IC50: 0.000065 mM) [Yamazaki 2005]; 0.000074 mM for 2-[(cyclohexylcarbonyl)amino]-N-[4-[(naphthalen-2-ylmethyl)amino]butyl]-1,3-benzothiazole-6-carboxamide (IC50: 0.000074 mM) [Yamazaki 2005]; 0.00011 mM for 2-[(cyclohexylcarbonyl)amino]-N-[3-[(naphthalen-2-ylmethyl)amino]propyl]-1,3-benzothiazole-6-carboxamide (IC50: 0.00011 mM) [Yamazaki 2005]; 0.00013 mM for N-[2-[(naphthalen-2-ylmethyl)amino]ethyl]-2-(propanoylamino)-1,3-benzothiazole-6-carboxamide (IC50: 0.00013 mM) [Yamazaki 2005]; 0.00013 mM for N-[2-[(cyclopentylcarbonyl)amino]-1,3-benzothiazol-6-yl]-3-[[(4-phenylcyclohexa-1,5-dien-1-yl)methyl]amino]cyclohexanecarboxamide (IC50: 0.00013 mM) [Yamazaki 2005]; 0.00016 mM for N-[2-[(naphthalen-2-ylmethyl)amino]ethyl]-2-[(phenylcarbonyl)amino]-1,3-benzothiazole-6-carboxamide (IC50: 0.00016 mM) [Yamazaki 2005]; 0.00016 mM for N-(6-[[N-(biphenyl-4-ylmethyl)-b-alanyl]amino]-1,3-benzothiazol-2-yl)cyclopentanecarboxamide (IC50: 0.00016 mM) [Yamazaki 2005]; 0.00018 mM for N-(6-[[N-(naphthalen-2-ylmethyl)-b-alanyl]amino]-1,3-benzothiazol-2-yl)cyclohexanecarboxamide (IC50: 0.00018 mM) [Yamazaki 2005]; 0.00019 mM for N-[6-([3-[(naphthalen-2-ylmethyl)amino]pyrrolidin-1-yl]carbonyl)-1,3-benzothiazol-2-yl]cyclohexanecarboxamide (IC50: 0.00019 mM) [Yamazaki 2005]; 0.00021 mM for N-[6-([3-[(naphthalen-2-ylmethyl)amino]piperidin-1-yl]carbonyl)-1,3-benzothiazol-2-yl]cyclohexanecarboxamide (IC50: 0.00021 mM) [Yamazaki 2005]; 0.00029 mM for 2-[(cyclohexylcarbonyl)amino]-N-[2-[(naphthalen-2-ylmethyl)amino]ethyl]-1,3-benzoxazole-6-carboxamide (IC50: 0.00029 mM) [Yamazaki 2005]; 0.0003 mM for 2-[(cyclohexylcarbonyl)amino]-N-[5-[(naphthalen-2-ylmethyl)amino]pentyl]-1,3-benzothiazole-6-carboxamide (IC50: 0.0003 mM) [Yamazaki 2005]; 0.00031 mM for 2-[[(2,5-dimethoxyphenyl)carbonyl]amino]-N-[2-[(naphthalen-2-ylmethyl)amino]ethyl]-1,3-benzothiazole-6-carboxamide (IC50: 0.00031 mM) [Yamazaki 2005]; 0.0005 mM for N-[6-([4-[(naphthalen-2-ylmethyl)amino]piperidin-1-yl]carbonyl)-1,3-benzothiazol-2-yl]cyclohexanecarboxamide (IC50: 0.0005 mM) [Yamazaki 2005]
IC50 in Candida albicans: 0.00073 mM for N-[2-[(naphthalen-2-ylmethyl)amino]ethyl]-2-[(pyrazin-2-ylcarbonyl)amino]-1,3-benzothiazole-6-carboxamide (IC50: 0.00073 mM) [Yamazaki 2005]; 0.001 mM for 2-[(cyclohexylcarbonyl)amino]-N-[2-[(naphthalen-2-ylmethyl)amino]ethyl]-1,3-benzothiazole-7-carboxamide (IC50: 0.001 mM) [Yamazaki 2005]; 0.001 mM for 2-[(cyclohexylmethyl)amino]-N-[2-[(naphthalen-2-ylmethyl)amino]ethyl]-1,3-benzothiazole-6-carboxamide (IC50: above 0.001 mM) [Yamazaki 2005]; 0.0011 mM for 2-[(cyclohexylcarbonyl)amino]-N-[2-[(naphthalen-2-ylmethyl)amino]ethyl]-1,3-benzoxazole-5-carboxamide (IC50: 0.0011 mM) [Yamazaki 2005]; 0.0019 mM for 2-[(cyclohexylcarbonyl)amino]-N-(3-[[(naphthalen-2-ylmethyl)amino]methyl]benzyl)-1,3-benzothiazole-6-carboxamide (IC50: 0.0019 mM) [Yamazaki 2005]; 0.0023 mM for N-(6-[[N-(naphthalen-2-ylmethyl)glycyl]amino]-1,3-benzothiazol-2-yl)cyclohexanecarboxamide (IC50: 0.0023 mM) [Yamazaki 2005]; 0.0068 mM for 2-[(cyclohexylcarbonyl)amino]-N-[2-[(naphthalen-2-ylmethyl)amino]ethyl]-1,3-benzothiazole-5-carboxamide (IC50: 0.0068 mM) [Yamazaki 2005]; 0.01 mM for N-[2-[(naphthalen-2-ylmethyl)amino]ethyl]-2-[(pyridin-2-ylcarbonyl)amino]-1,3-benzothiazole-6-carboxamide (IC50: above 0.01 mM) [Yamazaki 2005]; 0.01 mM for 2-[[(2-chloropyridin-3-yl)carbonyl]amino]-N-[2-[(naphthalen-2-ylmethyl)amino]ethyl]-1,3-benzothiazole-6-carboxamide (IC50: above 0.01 mM) [Yamazaki 2005]; 0.01 mM for 2-[[(4-chlorophenyl)carbonyl]amino]-N-[2-[(naphthalen-2-ylmethyl)amino]ethyl]-1,3-benzothiazole-6-carboxamide (IC50: above 0.01 mM) [Yamazaki 2005]; 0.01 mM for 2-[[(3,4-dichlorophenyl)carbonyl]amino]-N-[2-[(naphthalen-2-ylmethyl)amino]ethyl]-1,3-benzothiazole-6-carboxamide (IC50: above 0.01 mM) [Yamazaki 2005]; 0.01 mM for N-[2-[(naphthalen-2-ylmethyl)amino]ethyl]-2-([[4-(trifluoromethyl)phenyl]carbonyl]amino)-1,3-benzothiazole-6-carboxamide (IC50: above 0.01 mM) [Yamazaki 2005]; 0.01 mM for N-[2-[(naphthalen-2-ylmethyl)amino]ethyl]-1,3-benzothiazole-6-carboxamide (IC50: above 0.01 mM) [Yamazaki 2005]; 0.01 mM for 2-amino-N-[2-[(naphthalen-2-ylmethyl)amino]ethyl]-1,3-benzothiazole-6-carboxamide (IC50: above 0.01 mM) [Yamazaki 2005]; 0.01 mM for 2-(benzylamino)-N-[2-[(naphthalen-2-ylmethyl)amino]ethyl]-1,3-benzothiazole-6-carboxamide (IC50: above 0.01 mM) [Yamazaki 2005]; 0.01 mM for N-[2-[(naphthalen-2-ylmethyl)amino]ethyl]-2-[(pyridin-2-ylmethyl)amino]-1,3-benzothiazole-6-carboxamide (IC50: above 0.01 mM) [Yamazaki 2005]; 0.01 mM for tert-butyl [6-([2-[(naphthalen-2-ylmethyl)amino]ethyl]carbamoyl)-1,3-benzothiazol-2-yl]carbamate (IC50: above 0.01 mM) [Yamazaki 2005]
IC50 in Candida albicans: 0.01 mM for 2-(acetylamino)-N-[2-[(naphthalen-2-ylmethyl)amino]ethyl]-1,3-benzothiazole-6-carboxamide (IC50: above 0.01 mM) [Yamazaki 2005]; 0.1 mM for 2-[(cyclohexylcarbonyl)amino]-N-(4-[[(naphthalen-2-ylmethyl)amino]methyl]benzyl)-1,3-benzothiazole-6-carboxamide (IC50: above 0.1 mM) [Yamazaki 2005]; 0.1 mM for 2-[(cyclohexylcarbonyl)amino]-1-methyl-N-[2-[(naphthalen-2-ylmethyl)amino]ethyl]-1H-benzimidazole-5-carboxamide (IC50: above 0.1 mM) [Yamazaki 2005]; 0.1 mM for 2-[(cyclohexylcarbonyl)amino]-1-methyl-N-[2-[(naphthalen-2-ylmethyl)amino]ethyl]-1H-benzimidazole-6-carboxamide (IC50: above 0.1 mM) [Yamazaki 2005]
KM in Candida albicans: 0.006 mM for Gly-Asn-Ala-Ala-Ser-Ala-Arg-Arg [Wiegand 1992]; 0.017 mM for Gly-Ala-Arg-Ala-Ser-Val-Leu-Ser [Wiegand 1992]; 0.6 mM for Gly-Asn-Ala-Ala-Ala-Ala-Arg-Arg [Wiegand 1992]; 0.000000362 mM for GLTISKLFRR-NH2 [Ebara 2005]; 0.00000283 mM for myristoyl-CoA [Ebara 2005]
Specific activity in Candida albicans: 0.000024 µmol/min/mg (purified native enzyme) [Wiegand 1992]; 0.000149 µmol/min/mg (purified recombinant enzyme) [Wiegand 1992]
Variants in Candida albicans: diverse mutants, evaluation of inhibition mechanism of inhibitor SC-58272 and compounds 1-5 [Sogabe 2002]
Subunits in Candida albicans: monomer (1 * 45000, SDS-PAGE) [Sogabe 2002]
Molecular weight in Candida albicans: amino acid sequence, alignment [Wiegand 1992]; 51880 Da (calculation from gene sequence) [Wiegand 1992]; 45000 Da (1 * 45000, SDS-PAGE) [Sogabe 2002]; 46000 Da (mass spectroscopy) [Sogabe 2002]
Crystal structure in Candida albicans: ternary complex formation incubation of protein, 60 mg/ml, with 5fold molar of myristoyl-CoA and inhibitor SC-58272 for a few hours, hanging drop at 4°C, from 0.2 M ammonium acetate, 50 mM HEPES, pH 7.5, 10-12% polyethylene glycol 3350, 2-3 weeks, crystal structure determination by X-ray diffraction analysis [Sogabe 2002]; comparative binding site analysis and molecular docking studies of Leishmania major and Candida albicans NMT and molecular docking studies with benzoheterocyclic analogues [Junqueira 2019]
Cloning in Candida albicans: expression in Escherichia coli, DNA sequence determination [Wiegand 1992]; expression in Escherichia coli [Ebara 2005, Yamazaki 2005]; expression in Escherichia coli strain BL21 [Heal 2008]
Purification in Candida albicans: native enzyme, and recombinant enzyme from Escherichia coli [Wiegand 1992]
Application in Candida albicans: medicine (target for antiviral and antifungal therapy) [Wiegand 1992, Sogabe 2002]; molecular biology (the enzyme can be used for protein N-myristoylation as a tag labeling technique in recombinant expresssion systems. CaNMT is an effective tool for in vitro and in vivo transfer of an azide-modified acid to the N-terminus of a polypeptide derived from a species entirely unrelated to Candida albicans) [Heal 2008]; drug development (the enzyme is a drug target) [Bowyer 2008]
Names used in Candida albicans: NMT [Wiegand 1992, Sogabe 2002, Heal 2008, Bowyer 2008, Deokar 2009]; CaNMT [Ebara 2005, Yamazaki 2005]; N-myristoyl transferase [Heal 2008]; myristoyl-CoA:protein N-myristoyltransferase [Bowyer 2008]; N-myristoyltransferase [Bowyer 2008, Deokar 2009]; NMT1 [Junqueira 2019]

Protein in Trypanosoma brucei: studied in [Price 2003, Bowyer 2008, Sheng 2009, Price 2010, Brand 2012, Bayliss 2017, Singh 2016]; Tb10.61.2550 (Q388H8) [Panethymitaki 2006]; D0A003 [Bell 2012]
Reaction and mechanism in Trypanosoma brucei: tetradecanoyl-CoA + an N-terminal-glycyl-[protein] = CoA + an N-terminal-N-tetradecanoylglycyl-[protein] (myristoylation by NMT proceeds via an ordered bi-bi reaction mechanism in which binding of myristoyl-CoA generates a second binding pocket for the docking of the substrate protein. The myristate group from myristoyl-CoA is then transferred to the N-terminal glycine of the bound protein in a nucleophilic addition-elimination reaction. This is followed by stepwise release, first of the free CoA and then the N-myristoylated protein) [Bowyer 2008]
Natural substrates and products in Trypanosoma brucei: myristoyl-CoA + glycylpeptide -> N-myristoylglycylpeptide + CoA (the enzyme is essential for both life cycle stages of Trypanosoma brucei) [Price 2003]; presence of approximately 60 putative N-myristoylated proteins encoded by the Trypanosoma brucei genome [Price 2010]
Substrates and products in Trypanosoma brucei: myristoyl-CoA + GCGGSKVK -> N-myristoylglycyl-CGGSKVK + CoA [Panethymitaki 2006]; tetradecanoyl-CoA + GLYASKLA -> CoA + N-tetradecanoyl-GLYASKLA (i.e. myristoyl-CoA) [Bowyer 2008]; active site structure, overview [Sheng 2009]; tetradecanoyl-CoA + glycylpeptide -> CoA + N-tetradecanoyl-glycylpeptide (i.e. myristoyl-CoA, the enzyme attaches the fatty acid to a glycine at the N-terminus of a number of eukaryotic cellular and viral proteins) [Sheng 2009]; myristoyl-CoA + peptide CAP5.5 -> CoA + N-myristoyl-peptide CAP5.5 (N-myristoylation of the synthetic peptide CAP5.5, derived from the N-terminus of the Trypanosoma brucei CAP5.5 protein) [Brand 2012]; N-myristoylation of the synthetic peptide CAP5.5, derived from the N-terminus of the Trypanosoma brucei CAP5.5 protein, with myristoyl-CoA [Bell 2012]
Inhibitors (-) in Trypanosoma brucei: CP-014553 (IC50: 460 nM) [Panethymitaki 2006]; CP-030890-27 (IC50: 250 nM) [Panethymitaki 2006]; (1R,3S)-N-[2-[(cyclopentylcarbonyl)amino]-1,3-benzothiazol-6-yl]-3-[(naphthalen-2-ylmethyl)amino]cyclohexanecarboxamide [Bowyer 2008]; (4S,5aS,12aS)-2-carbamoyl-4-(dimethylamino)-3,10,12,12a-tetrahydroxy-6-methylidene-1,11-dioxo-1,4,4a,5,5a,6,11,12a-octahydrotetracen-5-yl acetate [Bowyer 2008]; 1-hydroxy-2-[(1-methylethyl)amino]ethyl 2,6-dihydroxybenzoate [Bowyer 2008]; 2-(diethylamino)ethyl 2-[(cyclohexylcarbonyl)amino]-1,3-benzothiazole-6-carboxylate [Bowyer 2008]; 2-([[4-(aminomethyl)cyclohexyl]carbonyl]amino)-N,N-dimethyl-1,3-benzothiazole-6-carboxamide [Bowyer 2008, Sheng 2009]; 2-[([(1R,3S)-3-[(1-benzofuran-6-ylmethyl)amino]cyclohexyl]carbonyl)amino]-N,N-dimethyl-1,3-benzothiazole-6-carboxamide [Bowyer 2008]; 2-[([(1R,3S)-3-[(1H-indol-6-ylmethyl)amino]cyclohexyl]acetyl)amino]-N,N-dimethyl-1,3-benzothiazole-6-carboxamide [Bowyer 2008]; 3,3'-[(3-carboxy-4-oxocyclohexa-2,5-dien-1-ylidene)methanediyl]bis(6-hydroxybenzoic acid) [Bowyer 2008, Sheng 2009]; 3-([3-methyl-2-[(2,3,4-trifluorophenoxy)methyl]-1-benzofuran-4-yl]oxy)-N-(pyridin-3-ylmethyl)propan-1-amine [Bowyer 2008]; 4-(4,5-dihydroxy-9-methyl-3-oxo-1,3,3a,4,9,9a-hexahydronaphtho[2,3-c]furan-1-yl)-2,5,6-trihydroxycyclohexa-2,4-diene-1-carboxamide [Bowyer 2008]; cis-4-[(naphthalen-2-ylmethyl)amino]-N-(6-pyridin-2-yl-1,3-benzothiazol-2-yl)cyclohexanecarboxamide [Bowyer 2008, Sheng 2009]; cis-N-(6-fluoro-1,3-benzothiazol-2-yl)-4-[(naphthalen-2-ylmethyl)amino]cyclohexanecarboxamide [Bowyer 2008, Sheng 2009]; cis-N-1,3-benzothiazol-2-yl-4-[(naphthalen-2-ylmethyl)amino]cyclohexanecarboxamide [Bowyer 2008, Sheng 2009]; ethyl 3-methyl-4-[3-[(pyridin-3-ylmethyl)amino]propoxy]-1-benzofuran-2-carboxylate [Bowyer 2008]; inhibitor design and development, overview [Bowyer 2008]; N-([4-[5-(2-methyl-1H-imidazol-1-yl)pentyl]phenyl]acetyl)-L-seryl-N-(2-cyclohexylethyl)-L-lysinamide [Bowyer 2008]; N-[(1R)-1-[3-(3-aminopropyl)-4-(2-cyclohexylethoxy)benzyl]-2-hydroxyethyl]-2-[4-[4-(2-methyl-1H-imidazol-1-yl)butyl]phenyl]acetamide [Bowyer 2008]; S-(2-oxo)pentadecyl-CoA [Bowyer 2008]; 2-([[(1R,3S)-3-[[(5-chloro-7-methylnaphthalen-2-yl)methyl]amino]cyclohexyl]acetyl]amino)-N,N-dimethyl-1,3-benzothiazole-6-carboxamide [Sheng 2009]; 2-[([(1R,3S)-3-[(1-benzofuran-5-ylmethyl)amino]cyclohexyl]acetyl)amino]-N,N-dimethyl-1,3-benzothiazole-6-carboxamide [Sheng 2009]; 2-[([(1R,3S)-3-[(1-benzofuran-6-ylmethyl)amino]cyclohexyl]acetyl)amino]-N,N-dimethyl-1,3-benzothiazole-6-carboxamide [Sheng 2009]
Inhibitors (-) in Trypanosoma brucei: 2-[([(1R,3S)-3-[(1H-indol-5-ylmethyl)amino]cyclohexyl]acetyl)amino]-N,N-dimethyl-1,3-benzothiazole-6-carboxamide [Sheng 2009]; 4-(4,5-dihydroxy-9-methyl-3-oxo-1,3,3a,4,9,9a-hexahydronaphtho[2,3-c]furan-1-yl)-2,5-dihydroxybenzamide [Sheng 2009]; binding mode, structure-activity relationship and selectivity of inhibitors, overview. The enzyme is a target for rational inhibitor design, modelling of inhibitor docking, overview [Sheng 2009]; 1-acetyl-N-(1,3,5-trimethyl-1H-pyrazol-4-yl)-2,3-dihydro-1H-indole-5-sulfonamide [Brand 2012]; 2,6-dichloro-4-(1,2,3,4-tetrahydroisoquinolin-5-yl)-N-(1,3,5-trimethyl-1H-pyrazol-4-yl)benzenesulfonamide [Brand 2012]; 2,6-dichloro-4-(2-piperazin-1-ylpyridin-4-yl)-N-(1,3,5-trimethyl-1H-pyrazol-4-yl)-benzenesulfonamide [Brand 2012]; 2,6-dichloro-4-(isoquinolin-5-yl)-N-(1,3,5-trimethyl-1H-pyrazol-4-yl)benzenesulfonamide [Brand 2012]; 2,6-dichloro-4-[6-(piperazin-1-yl)pyridin-3-yl]-N-(1,3,5-trimethyl-1H-pyrazol-4-yl)benzenesulfonamide [Brand 2012]; 2,6-dichloro-N-(1,3,5-trimethyl-1H-pyrazol-4-yl)benzenesulfonamide [Brand 2012]; 2-oxo-N-(1,3,5-trimethyl-1H-pyrazol-4-yl)-1,2,3,4-tetrahydroquinoline-6-sulfonamide [Brand 2012]; 3',5'-dichloro-4'-[(1,3,5-trimethyl-1H-pyrazol-4-yl)sulfamoyl]biphenyl-3-carboxamide [Brand 2012]; 3,5-dichloro-3'-[(4-methylpiperazin-1-yl)methyl]-N-(1,3,5-trimethyl-1H-pyrazol-4-yl)biphenyl-4-sulfonamide [Brand 2012]; 3,5-dichloro-3'-[(diethylamino)methyl]-N-(1,3,5-trimethyl-1H-pyrazol-4-yl)biphenyl-4-sulfonamide [Brand 2012]; 3,5-dichloro-4'-[(4-methylpiperazin-1-yl)methyl]-N-(1,3,5-trimethyl-1H-pyrazol-4-yl)biphenyl-4-sulfonamide [Brand 2012]; 3,5-dichloro-4'-[(diethylamino)methyl]-N-(1,3,5-trimethyl-1H-pyrazol-4-yl)biphenyl-4-sulfonamide [Brand 2012]; 3-cyano-N-(1,3,5-trimethyl-1H-pyrazol-4-yl)benzenesulfonamide [Brand 2012]; 4-(1H-pyrazol-1-yl)-N-(1,3,5-trimethyl-1H-pyrazol-4-yl)benzenesulfonamide [Brand 2012]; 4-bromo-2,6-dichloro-N-(1,3,5-trimethyl-1H-pyrazol-4-yl)-benzenesulfonamide [Brand 2012]; 4-bromo-N-(1,3,5-trimethyl-1H-pyrazol-4-yl)benzamide [Brand 2012]; 4-bromo-N-(1,3,5-trimethyl-1H-pyrazol-4-yl)benzenesulfonamide [Brand 2012]; 4-bromo-N-(2-methylpropyl)-N-(1,3,5-trimethyl-1H-pyrazol-4-yl)benzamide [Brand 2012]; 4-bromo-N-methyl-N-(1,3,5-trimethyl-1H-pyrazol-4-yl)benzenesulfonamide [Brand 2012]; 4-bromo-N-[(1,3,5-trimethyl-1H-pyrazol-4-yl)methyl]benzenesulfonamide [Brand 2012]; 4-cyano-N-(1,3,5-trimethyl-1H-pyrazol-4-yl)benzenesulfonamide [Brand 2012]; 4-methoxy-2,3,6-trimethyl-N-(1,3,5-trimethyl-1H-pyrazol-4-yl)benzenesulfonamide [Brand 2012]
Inhibitors (-) in Trypanosoma brucei: 4-methoxy-2,3,6-trimethyl-N-(1H-pyrazol-3-yl)benzenesulfonamide [Brand 2012]; 4-methoxy-2,3,6-trimethyl-N-(2-methylpyridin-3-yl)benzenesulfonamide [Brand 2012]; 4-methoxy-2,3,6-trimethyl-N-(pyridin-3-yl)benzenesulfonamide [Brand 2012]; 4-methoxy-2,3,6-trimethyl-N-phenylbenzenesulfonamide [Brand 2012]; 4-methoxy-2,3,6-trimethyl-N-[(1,3,5-trimethyl-1H-pyrazol-4-yl)methyl]benzenesulfonamide [Brand 2012]; 4-[(4-bromophenoxy)methyl]-1,3,5-trimethyl-1H-pyrazole [Brand 2012]; 4-[[(4-bromophenyl)sulfonyl]methyl]-1,3,5-trimethyl-1H-pyrazole [Brand 2012]; 6-(2-methyl-1,3-thiazol-4-yl)-N-(1,3,5-trimethyl-1H-pyrazol-4-yl)pyridine-3-sulfonamide [Brand 2012]; 6-(benzylamino)-N-(1,3,5-trimethyl-1H-pyrazol-4-yl)pyridine-3-sulfonamide [Brand 2012]; 6-(morpholin-4-yl)-N-(1,3,5-trimethyl-1H-pyrazol-4-yl)pyridine-3-sulfonamide [Brand 2012]; 6-([2-[4-(propan-2-yl)piperazin-1-yl]ethyl]amino)-N-(1,3,5-trimethyl-1H-pyrazol-4-yl)pyridine-3-sulfonamide [Brand 2012]; 6-chloro-N-(1,3,5-trimethyl-1H-pyrazol-4-yl)pyridine-3-sulfonamide [Brand 2012]; 6-[(1H-indol-5-ylmethyl)amino]-N-(1,3,5-trimethyl-1H-pyrazol-4-yl)pyridine-3-sulfonamide [Brand 2012]; 6-[2-(4-methylpiperazin-1-yl)ethylamino]pyridine-3-sulfonic acid (1,3,5-trimethyl-1H-pyrazol-4-yl)amide [Brand 2012]; 6-[3-(piperazin-1-yl)piperidin-1-yl]-N-(1,3,5-trimethyl-1H-pyrazol-4-yl)pyridine-3-sulfonamide [Brand 2012]; 6-[3-(piperazin-1-yl)pyrrolidin-1-yl]-N-(1,3,5-trimethyl-1H-pyrazol-4-yl)pyridine-3-sulfonamide [Brand 2012]; 6-[[2-(1-methylpiperidin-4-yl)ethyl]amino]-N-(1,3,5-trimethyl-1H-pyrazol-4-yl)pyridine-3-sulfonamide [Brand 2012]; 6-[[2-(1H-imidazol-1-yl)ethyl]amino]-N-(1,3,5-trimethyl-1H-pyrazol-4-yl)pyridine-3-sulfonamide [Brand 2012]; 6-[[2-(4-benzylpiperazin-1-yl)ethyl]amino]-N-(1,3,5-trimethyl-1H-pyrazol-4-yl)pyridine-3-sulfonamide [Brand 2012]; 6-[[2-(4-methylpiperazin-1-yl)ethyl]amino]-N-(1,3,5-trimethyl-1H-pyrazol-4-yl)pyridine-3-sulfonamide [Brand 2012]; 6-[[2-(4-phenylpiperazin-1-yl)ethyl]amino]-N-(1,3,5-trimethyl-1H-pyrazol-4-yl)pyridine-3-sulfonamide [Brand 2012]; 6-[[2-(morpholin-4-yl)ethyl]amino]-N-(1,3,5-trimethyl-1H-pyrazol-4-yl)pyridine-3-sulfonamide [Brand 2012]; 6-[[2-(piperazin-1-yl)ethyl]amino]-N-(1,3,5-trimethyl-1H-pyrazol-4-yl)pyridine-3-sulfonamide [Brand 2012]; 6-[[2-(piperidin-1-yl)ethyl]amino]-N-(1,3,5-trimethyl-1H-pyrazol-4-yl)pyridine-3-sulfonamide [Brand 2012]; 6-[[3-(dimethylamino)propyl]amino]-N-(1,3,5-trimethyl-1H-pyrazol-4-yl)pyridine-3-sulfonamide [Brand 2012]

References:
[Wiegand 1992] Wiegand, R.C.; Carr, C.; Minnerly, J.C.; Pauley, A.M.; Carron, C.P.; Langner, C.A.; Duronio, R.J.; Gordon, J.I. The Candida albicans myristoyl-CoA:protein N-myristoyltransferase gene. Isolation and expression in Saccharomyces cerevisiae and Escherichia coli (1992), J. Biol. Chem., 267, 8591-8598.
[Sogabe 2002] Sogabe, S.; Masubuchi, M.; Sakata, K.; Fukami, T.A.; Morikami, K.; Shiratori, Y.; Ebiike, H.; Kawasaki, K.; Aoki, Y.; Shimma, N.; D'Arcy, A.; Winkler, F.K.; Banner, D.W.; Ohtsuka, T. Crystal structures of Candida albicans N-myristoyltransferase with two distinct inhibitors (2002), Chem. Biol., 9, 1119-1128.
[Price 2003] Price, H.P.; Menon, M.R.; Panethymitaki, C.; Goulding, D.; McKean, P.G.; Smith, D.F. Myristoyl-CoA:protein N-myristoyltransferase, an essential enzyme and potential drug target in kinetoplastid parasites (2003), J. Biol. Chem., 278, 7206-7214.
[Panethymitaki 2006] Panethymitaki, C.; Bowyer, P.W.; Price, H.P.; Leatherbarrow, R.J.; Brown, K.A.; Smith, D.F. Characterization and selective inhibition of myristoyl-CoA:protein N-myristoyltransferase from Trypanosoma brucei and Leishmania major (2006), Biochem. J., 396, 277-285.
[Ebara 2005] Ebara, S.; Naito, H.; Nakazawa, K.; Ishii, F.; Nakamura, M. FTR1335 is a novel synthetic inhibitor of Candida albicans N-myristoyltransferase with fungicidal activity (2005), Biol. Pharm. Bull., 28, 591-595.
[Yamazaki 2005] Yamazaki, K.; Kaneko, Y.; Suwa, K.; Ebara, S.; Nakazawa, K.; Yasuno, K. Synthesis of potent and selective inhibitors of Candida albicans N-myristoyltransferase based on the benzothiazole structure (2005), Bioorg. Med. Chem., 13, 2509-2522.
[Heal 2008] Heal, W.; Wickramasinghe, S.; Bowyer, P.; Holder, A.; Smith, D.; Leatherbarrow, R.; Tate, E. Site-specific N-terminal labelling of proteins in vitro and in vivo using N-myristoyl transferase and bioorthogonal ligation chemistry (2008), Chem. Commun. (Camb. ), 8, 480-482.
[Bowyer 2008] Bowyer, P.; Tate, E.; Leatherbarrow, R.; Holder, A.; Smith, D.; Brown, K. N-myristoyltransferase: A prospective drug target for protozoan parasites (2008), ChemMedChem, 3, 402-408.
[Sheng 2009] Sheng, C.; Ji, H.; Miao, Z.; Che, X.; Yao, J.; Wang, W.; Dong, G.; Guo, W.; Lue, J.; Zhang, W. Homology modeling and molecular dynamics simulation of N-myristoyltransferase from protozoan parasites: active site characterization and insights into rational inhibitor design (2009), J. Comput. Aided Mol. Des., 23, 375-389.
[Deokar 2009] Deokar, H.; Puranik, P.; Kulkarni, V. QSAR analysis of N-myristoyltransferase inhibitors: antifungal activity of benzofurans (2009), Med. Chem. Res., 18, 206-220.
[Price 2010] Price, H.P.; Guether, M.L.; Ferguson, M.A.; Smith, D.F. Myristoyl-CoA:protein N-myristoyltransferase depletion in trypanosomes causes avirulence and endocytic defects (2010), Mol. Biochem. Parasitol., 169, 55-58.
[Brand 2012] Brand, S.; Cleghorn, L.A.; McElroy, S.P.; Robinson, D.A.; Smith, V.C.; Hallyburton, I.; Harrison, J.R.; Norcross, N.R.; Spinks, D.; Bayliss, T.; Norval, S.; Stojanovski, L.; Torrie, L.S.; Frearson, J.A.; Brenk, R.; Fairlamb, A.H.; Ferguson, M.A.; Read, K.D.; Wyatt, P.G.; Gilbert, I.H. Discovery of a novel class of orally active trypanocidal N-myristoyltransferase inhibitors (2012), J. Med. Chem., 55, 140-152.
[Bell 2012] Bell, A.S.; Mills, J.E.; Williams, G.P.; Brannigan, J.A.; Wilkinson, A.J.; Parkinson, T.; Leatherbarrow, R.J.; Tate, E.W.; Holder, A.A.; Smith, D.F. Selective inhibitors of protozoan protein N-myristoyltransferases as starting points for tropical disease medicinal chemistry programs (2012), PLoS Negl. Trop. Dis., 6, e1625.
[Junqueira 2019] Junqueira, L.; Da Costa, M.; Rando, D. N-myristoyltransferases as antileishmanial targets A piggyback approach with benzoheterocyclic analogues (2019), Braz. J. Pharm. Sci., 55, e18087 .
[Bayliss 2017] Bayliss, T.; Robinson, D.A.; Smith, V.C.; Brand, S.; McElroy, S.P.; Torrie, L.S.; Mpamhanga, C.; Norval, S.; Stojanovski, L.; Brenk, R.; Frearson, J.A.; Read, K.D.; Gilbert, I.H.; Wyatt, P.G. Design and synthesis of brain penetrant trypanocidal N-myristoyltransferase inhibitors (2017), J. Med. Chem., 60, 9790-9806 .
[Singh 2016] Singh, N.; Shah, P.; Dwivedi, H.; Mishra, S.; Tripathi, R.; Sahasrabuddhe, A.A.; Siddiqi, M.I. Integrated machine learning, molecular docking and 3D-QSAR based approach for identification of potential inhibitors of trypanosomal N-myristoyltransferase (2016), Mol. Biosyst., 12, 3711-3723 .